MNXR157046: Modeling: exchange reaction, photon absorption (620nm-640nm)

Reaction: Photon (620nm-640nm) [side 1] = Photon (620nm-640nm) [side 2]
Mass and charge balanced. Transport between compartments.
Compounds:
- Photon (620nm-640nm) (MNXM1093991; biggM:photon630)

The same reaction in each source database:
- BiGG EX_photon630_e (Modeling: exchange reaction, photon absorption (620nm-640nm)): Photon (620nm-640nm) [model boundary] = Photon (620nm-640nm) [extracellular]
